Human Cells
KEGG BRITE hierarchy br08502

[Immune System]
Bone marrow
  Bone marrow reticular tissue fibroblast
  Pluripotent stem cell  Hematopoietic cell lineage [PATH:hsa04640]Polycythemia vera [DS:H00012]
Thymus
  Reticuloendothelial cell
  Thymic capsule epithelial cell
  Thymic cortical epithelial cell
  Thymic medullary epithelial cell
  Thymocyte
Spleen
  Capsule muscle cell
  Dendritic cell
  Immunoblast
  Reticular cell
  Splenocyte
  Rod cell
Tonsils
  Lymphocyte
  Tonsils capsule cell
Lymph node
  Continuous endothelial cell
  Fenestrated endothelial cell
Mucoca-associated lymphoid tissue
  M cell
Reticular fibers
  Lymphatic stroma cell

[Endocrine System]
Pituitary gland  Pituitary hormones [BR:br08005("Pituitary hormones")]
  Anterior pituitary gland
    Somatotropic cell
    Lactotropic cell
    Gonadotropic cell  GnRH signaling pathway [PATH:hsa04912]
    Thyrotrophic cell
    Adrenocorticotropic cell
  Intermediate pituitary gland
    Melanotropic cell
    Endorphin secretary cell
  Posterior pituitary gland
    Vasopressin secretary cell
    Oxytocin secretary cell
    Pituicyte
    Fenestrated endothelial cell
Hypothalamus  Hypothalamic hormones [BR:br08005("Hypothalamic hormones")]
  Tanycyte
  Oxytocin/ADH secretary cell
  RH secretary cell
Pineal gland
  Pinealocyte  Melatonin [BR:br08001("Melatonin")]
Thyroid gland
  Fenestrated capillary
  Follicular cell  Triiodothyronine [BR:br08001("Thyroxine")]Thyroxine [BR:br08001("Thyroxine")]Autoimmune thyroid disease [PATH:hsa05320]Thyroid cancer [DS:H00032] [PATH:hsa05216]
  Parafollicular cell  Calcitonin [KO:K12332]
  Follicular epithelial cell
Parathyroid gland
  Chief cell  Parathyroid hormone [BR:br08001("Parathyroid hormone")]
  Oxyphil cell
Adrenal gland
  Chromaffin cell  Adrenaline [BR:br08001("Adrenaline")]Noradrenaline [BR:br08001("Adrenaline")]
  Dehydroepiandrosterone secreting cell
  Epinephrine secreting cell
  Glucocorticoid secreting cell
  Mineralocorticoid secreting cell
  Norepinephrine secreting cell
  Oxyphil cell
  Zona fasciculata cell  Glucocorticoids [BR:br08001("Glucocorticoids")]
  Zona glomerulosa cell  Mineralocorticoids [BR:br08001("Mineralocorticoids")]
  Zona reticularis cell  Androgens [BR:br08001("Androgens")]
Pancreatic islets  Pancreatic peptides [BR:br08005("Pancreatic peptides")]
  Islet of Langerhans cell  Insulin secretion [PATH:hsa04911]Type I diabetes mellitus [PATH:hsa04940]Type II diabetes mellitus [PATH:hsa04930]Maturity onset diabetes of the young [PATH:hsa04950]Malignant islet cell carcinoma [DS:H00045]

[Circulatory System]
Heart
  Atrioventricular nodal cell
  Cardiac Purkinje fiber cell
  Endocardial endothelial cell
  Myocardial cell  Cardiac muscle contraction [PATH:hsa04260]Hypertrophic cardiomyopathy (HCM) [PATH:hsa05410]Arrhythmogenic right ventricular cardiomyopathy (ARVC) [PATH:hsa05412]Dilated cardiomyopathy (DCM) [PATH:hsa05414]Viral myocarditis [PATH:hsa05416]Chagas disease [PATH:hsa05142]
  Sinoatrial nodal cell
Blood vessel
  Hemangioblast
  Aortic body I cell
  Aortic body II cell
  Carotid body I cell
  Carotid body II cell
  Continuous endothelial cell  VEGF signaling pathway [PATH:hsa04370]Malaria [PATH:hsa05144]
  Fenestrated endothelial cell
  Glomus body cell
  Pericyte
  Vascular smooth muscle cell  Vascular smooth muscle contraction [PATH:hsa04270]
Blood
  Erythrocyte
  Megakaryocyte
  Platelet  Malaria [PATH:hsa05144]
  Leukocyte
    Dendritic cell  Toll-like receptor signaling pathway [PATH:hsa04620]NOD-like receptor signaling pathway [PATH:hsa04621]Antigen processing and presentation [PATH:hsa04612]Influenza A [PATH:hsa05164]
    Lymphocyte  Chronic myeloid leukemia (CML) [DS:H00004] [PATH:hsa05220]Measles [PATH:hsa05162]
      B cell  Antigen processing and presentation [PATH:hsa04612]B cell receptor signaling pathway [PATH:hsa04662]Primary immunodeficiency [PATH:hsa05340]Acute lymphoblastic leukemia (ALL) (Precursor B lymphoblastic leuksmia) [DS:H00001]Chronic lymphocytic leukemia (CLL) [DS:H00005]Hodgkin lymphoma [DS:H00007]Hairy-cell leukemia [DS:H00006]Burkitt lymphoma [DS:H00008]Multiple myeloma [DS:H00010]Lymphoplasmacytic lymphoma [DS:H00011]
        IgA plasma cell  Intestinal immune network for IgA production [PATH:hsa04672]
        IgE plasma cell
        IgG plasma cell
        IgM plasma cell
      T cell  T cell receptor signaling pathway [PATH:hsa04660]Chemokine signaling pathway [PATH:hsa04062]Primary immunodeficiency [PATH:hsa05340]HTLV-I infection [PATH:hsa05166]Acute lymphoblastic leukemia (ALL) (Precursor T lymphoblastic leukemia) [DS:H00002]
        Helper T cell  Adult T-cell leukemia [DS:H00009]
        Cytotoxic T cell
        Regulatory T cell
      Natural killer cell  Natural killer cell mediated cytotoxicity [PATH:hsa04650]
    Myeloid leukocyte  Acute myeloid leukemia (AML) [DS:H00003] [PATH:hsa05221]Chronic myeloid leukemia (CML) [DS:H00004]
      Basophil
      Eosinophil  Chemokine signaling pathway [PATH:hsa04062]
      Neutrophil  Fc gamma R-mediated phagocytosis [PATH:hsa04666]Chemokine signaling pathway [PATH:hsa04062]
      Macrophage  Fc gamma R-mediated phagocytosis [PATH:hsa04666]Chemokine signaling pathway [PATH:hsa04062]Influenza A [PATH:hsa05164]Leishmaniasis [PATH:hsa05140]Chagas disease [PATH:hsa05142]
      Mast cell
      Monocyte  Fc gamma R-mediated phagocytosis [PATH:hsa04666]Leukocyte transendothelial migration [PATH:hsa04670]
Lymphatic vessels

[Digestive System]
Oral cavity
  Epithelial basal cell  Oral cancer [DS:H00016]
  Stratified squamous epithelial cell
Tooth
  Ameloblast
  Cementocyte
  Odontoblast
Parotid gland
  Intercalated ductal cell
  Myoepithelial cell
  Plasma cell
  Serous cell  Salivary secretion [PATH:hsa04970]
  Striated ductal cell
Sublingual gland
  Intercalated ductal cell
  Mucous cell  Salivary secretion [PATH:hsa04970]
  Myoepithelial cell
  Serous cell  Salivary secretion [PATH:hsa04970]
  Striated ductal cell
Submandibular gland
  Intercalated ductal cell
  Mucous cell  Salivary secretion [PATH:hsa04970]
  Myoepithelial cell
  Serous cell  Salivary secretion [PATH:hsa04970]
  Striated ductal cell
Pharynx
  Goblet cell
  Nonkeratinized stratified squamous epithelial cell  Nasopharyngeal cancer [DS:H00054]
Esophagus
  Epithelial basal cell
  Esophageal cardiac gland cell
  Esophageal gland cell
  Esophageal smooth muscle cell
  Esophageal striated muscle cell
  Lower esophageal sphincter cell
  Stratified squamous epithelial cell  Esophageal cancer [DS:H00017]
Stomach
  Cardiac gland cell
  Chief cell  Gastric cancer [DS:H00018]
  D cell
  EC cell
  ECL cell
  G cell
  Mucosa epithelial cell  Epithelial cell signaling in Helicobacter pylori infection [PATH:hsa05120]
  Mucous neck cell  Gastric cancer [DS:H00018]
  Muscular layer cell
  Parietal cell  Gastric cancer [DS:H00018]Gastric acid secretion [PATH:hsa04971]
  Pyloric glands cell
  Pyloric sphincter cell
  Surface epithelial cell
Small intestine
  Absorptive cell  Carbohydrate digestion and absorption [PATH:hsa04973]Protein digestion and absorption [PATH:hsa04974]Fat digestion and absorption [PATH:hsa04975]Vitamin digestion and absorption [PATH:hsa04977]Mineral absorption [PATH:hsa04978]Vibrio cholerae infection [PATH:hsa05110]Pathogenic Escherichia coli infection [PATH:hsa05130]Bacterial invasion of epithelial cells [PATH:hsa05100]
  Crypt stem cell
  D1 cell
  Duodenal gland cell
  Lymphatic capillary endothelial cell
  Enteric glial cell
  Enterochromaffin cell
  Goblet cell
  I cell
  Intraepithelial lymphocyte
  K cell
  L cell
  M cell  Salmonella infection [PATH:hsa05132]
  Muscular layer cell
  Muscularis mucosae cell
  Myenteric plexus neuron
  Paneth cell
  S cell
  Serosa simple squamous epithelial cell
  Submucosal plexus neuron
  Villar smooth muscle cell
Large intestine
  Absorptive cell  Colorectal cancer [DS:H00020] [PATH:hsa05210]Pathogenic Escherichia coli infection [PATH:hsa05130]Shigellosis [PATH:hsa05131]Bacterial invasion of epithelial cells [PATH:hsa05100]Amoebiasis [PATH:hsa05146]
  Crypt stem cell  Colorectal cancer [DS:H00020] [PATH:hsa05210]
  Enterochromaffin cell
  Goblet cell  Colorectal cancer [DS:H00020] [PATH:hsa05210]
  L cell
  Muscular layer cell
  Muscularis mucosae cell
  Myenteric plexus neurons
Anus
  Epithelial basal cell
  External anal sphincter cell
  Stratified squamous epithelial cell  Cancer of the anal canal [DS:H00044]
Liver
  Bile duct epithelial cell  Cholangiocarcinoma [DS:H00046]
  Centrilobular hepatocyte  Bile secretion [PATH:hsa04976]Hepatitis C [PATH:hsa05160]Hepatocellular carcinoma [DS:H00048]
  Liver epithelial cell
  Fat storing cell
  Hering cell
  Kupffer cell
  Liver sinusoidal endothelial cell
  Perilobular hepatocyte
Gallbladder
  Cystic epithelial cell  Gallbladder cancer [DS:H00047]
  Gallbladder musculature cell
Pancreas
  Centroacinar cell
  Pancreatic acinar cell  Pancreatic secretion [PATH:hsa04972]
  Pancreatic A cell
  Pancreatic B cell
  Pancreatic D cell
  Pancreatic F cell
  Pancreatic ductal cell  Pancreatic secretion [PATH:hsa04972]Pancreatic cancer [DS:H00019] [PATH:hsa05212]
  Islet of Langerhans cell

[Excretory System]
Kidney
  Bowman's capsule epithelial cell
  Capillary endothelial cell
  Collecting duct epithelial cell  Renal cell carcinoma [DS:H00021] [PATH:hsa05211]Vasopressin-regulated water reabsorption [PATH:hsa04962]Aldosterone-regulated sodium reabsorption [PATH:hsa04960]Collecting duct acid secretion [PATH:hsa04966]
  Distal tube cell  Endocrine and other factor-regulated calcium reabsorption [PATH:hsa04961]
  Extraglomerular mesangial cell
  Glomerulus parietal cell
  Glomerulus podocyte  Systemic lupus erythematosus [PATH:hsa05322]
  Intercalated cell  Renal cell carcinoma [DS:H00021] [PATH:hsa05211]
  Juxtaglomerular cell  Renin-angiotensin system [PATH:hsa04614]
  Loop of Henle thin segment cell
  Mesangial cell
  Peripolar cell
  Proximal tube brush border cell
Urinary bladder
  Detrusor muscle cell
  Epithelial mucous cell
  Transitional epithelial cell  Bladder cancer [DS:H00022] [PATH:hsa05219]
Urethra
  Bulbous gland cell
  Epithelial basal cell
  External sphincter cell
  Littre gland cell
  Stratified squamous epithelial cell
  Transitional epithelial cell

[Nervous System]
Brain
  Granule cell  Glutamatergic synapse [PATH:hsa04724]Neurotrophin signaling pathway [PATH:hsa04722]
  Purkinje cell  Glutamatergic synapse [PATH:hsa04724]Long-term depression [PATH:hsa04730]
  Pyramidal cell  Glutamatergic synapse [PATH:hsa04724]Long-term potentiation [PATH:hsa04720]
  Astrocyte  Glioma [DS:H00042] [PATH:hsa05214]
  Oligodendrocyte  Glioma [DS:H00042] [PATH:hsa05214]
  Microglial cell
  NG2-positive glial cell
  Mantle cell
  Ependymocyte
Peripheral nerve
  Adrenergic neuron
  Cholinergic neuron
  Ganglion cell  Neurotrophin signaling pathway [PATH:hsa04722]
  Interneuron
  Nerve stroma cell
  Peptidergic neuron
  Schwann cell
  Satellite cell
  Sensory neuron  Neurotrophin signaling pathway [PATH:hsa04722]

[Sensory System]
Nose
  Bowman's gland cell
  Olfactory basal cell
  Olfactory cell
  Olfactory epithelial cell
  Olfactory epithelium supporting cell
  Olfactory neuron  Olfactory transduction [PATH:hsa04740]
Ear
  Auditory inner hair cell
  Auditory outer hair cell
  Boettcher cell
  Border cell
  Cerumen secretion cell
  Claudius cell
  Columnar cell without microvilli
  Columnar cell with microvilli
  Eardrum epithelial cell
  Hensen cell
  Inner phalangeal cell
  Inner pillar cell
  Interdental epithelial cell
  Outer phalangeal cell
  Outer pillar cell
  Planum semilunatum epithelial cell
  Stria vascularis basal cell
  Stria vascularis marginal cell
  Supporting cell
  Type I hair cell
  Type II hair cell
  Vestibular membrane cell
Tongue
  Basal taste bud cell  Taste transduction [PATH:hsa04742]
  Stratified squamous epithelial cell
  Striated muscle cell
  Supporting cell
  type I taste bud cell  Taste transduction [PATH:hsa04742]
  type II taste bud cell  Taste transduction [PATH:hsa04742]
  type III taste bud cell  Taste transduction [PATH:hsa04742]
  von Ebner gland cell
Eye
  Amacrine cell
  Epithelial basal cell
  Ciliary epithelial cell
  Ciliary muscle cell
  Corneal epithelial cell
  Crystallin-containing lens fiber cell
  Diffuse bipolar cell
  Dilatator pupillae muscle cell
  Horizontal cell
  Iris smooth muscle cell
  Lens cortex cell
  Lens epithelial cell
  Monosynaptic bipolar cell
  Optic neuron
  Photoreceptor blue-sensitive cone cell
  Photoreceptor green-sensitive cone cell
  Photoreceptor red-sensitive cone cell
  Photoreceptor rod cell  Phototransduction [PATH:hsa04744]
  Retinal ganglion cell
  Retinal pigment epithelial cell
  Musculus sphincter pupillae cell
  Stroma iridis cell
  Supporting cell
Eyelids
  Columnar epithelial cell
  Conjunctival epithelial cell
  Meibomian gland cell
  Moll gland cell
  Zeis gland cell
Lacrimal gland
  Lacrimal canaliculi epithelial cell
  Lacrimal gland acinar cell
  Lacrimal gland myoepithelial cell

[Respiratory System]
Larynx
  Ciliated epithelial cell  Laryngeal cancer [DS:H00055]
  Goblet cell
  Serous gland cell
Trachea
  Epithelial basal cell  Influenza A [PATH:hsa05164]
  Brush cell
  Hyaline cartilage cell
  Mucous goblet cell
  Small granule cell
  Tracheal gland cell
  Trachealis cell
Bronchi
  Epithelial basal cell  Influenza A [PATH:hsa05164]
  Bronchial gland cell
  Bronchial smooth muscle cell  Asthma [PATH:hsa05310]
  Brush cell
  Hyaline cartliage cell
  Mucous goblet cell  Asthma [PATH:hsa05310]
  Small granule cell
Bronchiole
  Epithelial basal cell
  Brush cell
  Ciliated epithelial cell
  Clara cell
  Mucous goblet cell
  Neuroepithelial body cell
Lung
  Alveolar endothelial cell  Influenza A [PATH:hsa05164]
  Clara cell
  Dust cell
  Lung fibroblast
  Type I alveolar cell
  Type II alveolar cell  Tuberculosis [PATH:hsa05152]
Diaphragm
  Striated muscle cell
Pleura
  Mesothelial cell  Malignant pleural mesothelioma [DS:H00015]

[Genital System]
Male genital system
  Testis
    Ductulus efferens ciliated cell
    Ductulus efferens nonciliated cell
    Epididymal basal cell
    Epididymal principal cell
    Leydig cell  Testosterone [BR:br08001("Androgens")]
    Prostate gland cell
    Rete cilated cell
    Seminal fluid secreting cell
    Sertoli cell
    Spermatocyte  Testicular cancer [DS:H00023]
    Spermatogonium cell  Testicular cancer [DS:H00023]
Female genital system
  Uterus
    Endometrial ciliated cell
    Endometrial cell  Endometrial cancer [DS:H00026] [PATH:hsa05213]
  Ovary
    Oocyte
    Ovarian follicle cell
    Granulosa cell  Estrogens [BR:br08001("Estrogens")]Ovarian steroidogenesis [PATH:hsa04913]
    Theca interna cell  Estrogens [BR:br08001("Estrogens")]Ovarian steroidogenesis [PATH:hsa04913]
    Corpus luteum cell  Estrogens [BR:br08001("Estrogens")]Progesterone [BR:br08001("Progestagens")]
    Oviduct ciliated cell
    Stroma ovarii cell
  Vagina
    Bartholin gland cell
    Epithelial basal cell
    Stratified squamous epithelial cell

[Skeletal System]
Bone
  Osteoblast  Osteosarcoma [DS:H00036]
  Osteoclast  Osteoclast differentiation [PATH:hsa04380]Rheumatoid arthritis [PATH:hsa05323]
  Osteocyte
  Osteogenic cell
  Preosteoblast
Cartilage
  Chondroclast
  Elastic chondrocyte
  Fibrous chondrocyte
  Hyaline chondrocyte
  Perichondrium cell

[Muscular System]
Skeletal muscle
  Myofibroblast
  Red muscle fiber cell
  White muscle fiber cell
Smooth muscle
  Smooth muscle cell
Tendon
  Chordal cell
  Synovial cell  Rheumatoid arthritis [PATH:hsa05323]
  Synovial fibroblast  Rheumatoid arthritis [PATH:hsa05323]

[Integumentary System]
Skin
  Cold-sensitive primary sensory neuron
  Fibroblast
  Heat-sensitive primary sensory neuron
  Keratinocyte  Basal cell carcinoma [DS:H00039] [PATH:hsa05217]Squamous cell carcinom [DS:H00040]
  Langerhans cell
  Macrophage  Toll-like receptor signaling pathway [PATH:hsa04620]NOD-like receptor signaling pathway [PATH:hsa04621]Antigen processing and presentation [PATH:hsa04612]
  Mast cell  Fc epsilon RI signaling pathway [PATH:hsa04664]
  Meissner corpuscle cell
  Melanocyte  Melanogenesis [PATH:hsa04916]Malignant melanoma [DS:H00038]
  Merkel cell
  Pain-sensitive primary sensory neuron
  Pacinian corpuscle cell
  Proprioceptive primary sensory neuron
  Ruffini ending cell
  Touch-sensitive primary sensory neuron
Sweat gland
  Apocrine sweat gland cell
  Eccrine sweat gland cell
  Sweat gland ductal cell
  Sweat gland myoepithelial cell
Sebaceous gland
  Sebaceous gland cell
Nail
  Eponychium cell
  Keratinocyte
  Nail bed basal cell
  Nail matrix cell
Hair
  Arrector pili muscle cell
  External root sheath cekk
  Hair cortex cell
  Hair cuticle cell
  Hair follicle receptor cell
  Internal root sheath cell
  Hair medulla cell
  Melanocyte
Mammary gland
  Mammary alveolar cell
  Mammary ductal cell
  Mammary epithelial cell  Breast cancer [DS:H00031]
Hypodermis
  Adipose tissue
    Multilocular fat cell (brown fat cell)
    Preadipocyte  PPAR signaling pathway [PATH:hsa03320]
    Unilocular fat cell (white fat cell)
